M-phase inducer phosphatase 1 (gene CDC25A, UniProt P30304, HMDBP08919, locus 3p21); also called Dual specificity phosphatase Cdc25A

Organism: Homo sapiens
Type: enzyme
EC: 3.1.3.48
Location: Cytoplasmic
General function: Involved in protein tyrosine phosphatase activity
Specific function: Tyrosine protein phosphatase which functions as a dosage-dependent inducer of mitotic progression. Directly dephosphorylates CDK1 and stimulates its kinase activity. Also dephosphorylates CDK2 in complex with cyclin E, in vitro.
Domains: Rhodanese (PF00581), M-inducer_phosp (PF06617)

Reactions:
Protein tyrosine phosphate + Water = protein tyrosine + Phosphate (experimental data)

Associated metabolites:
Phosphate; Water

Pathways:
Cell cycle (map04110); Progesterone-mediated oocyte maturation (map04914)

Gene Ontology:
Biological process: mitosis; cell proliferation; DNA replication; peptidyl-tyrosine dephosphorylation; G1/S transition of mitotic cell cycle; regulation of cyclin-dependent protein kinase activity; cell division; G2/M transition of mitotic cell cycle; S phase of mitotic cell cycle; cell cycle checkpoint; cellular response to UV
Cellular component: nucleoplasm; cytosol
Component: cell part; intracellular
Function: hydrolase activity, acting on ester bonds; catalytic activity; hydrolase activity; phosphoric ester hydrolase activity; phosphatase activity; phosphoprotein phosphatase activity; protein tyrosine phosphatase activity
Molecular function: protein tyrosine phosphatase activity
Process: protein amino acid dephosphorylation; dephosphorylation; phosphate metabolic process; phosphorus metabolic process; cellular metabolic process; cellular process; m phase; m phase of mitotic cell cycle; cell cycle process; metabolic process; cell cycle phase

References:
PMID 15489334, PMID 12399544, PMID 12676583, PMID 14681206, PMID 12676925, PMID 12759351, PMID 14559997, PMID 1836978, PMID 11139144, PMID 12234927, PMID 20228808, PMID 9604936